Pathway figure: NOS/NO signaling pathways that regulate AJ and TJ dynamics in the testes
Paper: Nitric oxide and cyclic nucleotides. Nikki PY Lee, et al. Oxid Med Cell Longev. 2008 Oct-Dec;1(1):25-32. PMC2715196, Figure 2

Caption: The NOS/NO signaling pathways that regulate AJ and TJ dynamics in the testes. This is a simplified schematic diagram summarizing recent studies regarding the role of the NOS/NO signaling pathway that regulates junction dynamics in the testis using the Adjudin model.– AJ, adherens junction; ES, elongated spermatid; JAM, junctional adhesion molecule; MC, myoid cells; N, Sertoli cell nucleus; NO, nitric oxide; NOS, nitric oxide synthase; PKG, protein kinase G; PS, pachytene spermatocyte; RS, round spermatid; SC, Sertoli cell; sGC, soluble guanylyl cyclase; SPC, preleptotene/leptotene spermatocyte; SPG, spermatogonium; TJ, tight junction; ZO-1, zonula occludens-1.
